Organism: Homo sapiens

Regulation collected from pathway and interaction resources:
E2F4 (Transcription factor E2F4) activates [this gene product] [ACSN, SPIKE; PMID 16135806, 18319725]
E2F4 (Transcription factor E2F4) regulates transcription of [this gene product] [HTRIdb; PMID 17531812]
TP53 (Cellular tumor antigen p53) induces transcription of [this gene product] [ARACNe-GTEx, DoRothEA-A, HTRI, HTRIdb, PAZAR, DoRothEA confidence A; PMID 16980608]
Binding partners, no direction known: FHL3 [HuRI, IntAct; PMID 25416956, 32296183]

Intercellular roles and location: intracellular

Target: MRPL27
Identifier: Q9P0M9
Protein name: Large ribosomal subunit protein bL27m